Pathway figure: Mesenchymal Stem Cells as Cellular Vectors for Pediatric Neurological Disorders
Paper: Mesenchymal Stem Cells as Cellular Vectors for Pediatric Neurological Disorders. Donald G. Phinney, et al. Brain Res. ;0:92-107. PMC4103155, F3
Text mining of the figure suggests these Homo sapiens genes: FAS, CASP9, MAPK1, TNFRSF1A, TNFRSF10A, CASP7, CASP10, TNFRSF10B, CASP8, TNFRSF1B, MAP2K2, KRAS, CCND1, CASP2, CCND2, TNFRSF10C, CASP1, MAP2K1, CASP6, TNFRSF10D, HRAS, NRAS, CASP5, CASP4, CASP12, CASP14, CASP3, MAPK3, CCND3

Caption: Growth factor signaling (not shown) and cell adhesion are required for transmitting signals to the Ras/Mek/Erk signaling pathway, which then stimulates cell proliferation via increasing cyclin D1 transcription and degrading the cyclin dependent kinase inhibitors p21 and p27. Signals from integrin receptors also repress the intrinsic and extrinsic cell death pathways. When both ECM and serum survival signals are absent activation of p53 dependent pathways induce cellular apoptosis.
